MNXR155397: reaction in the MetaNetX namespace

Reaction: Cinnavalinante (MNXM1092740) + 2 H2O2 (MNXM732620) = 2 3-hydroxyanthranilate (MNXM1108156) + 2 O2 (MNXM735438)
Not balanced or not checked.

The same reaction in each source database:
- BiGG CTLSE: 2 Hydrogen peroxide + Cinnavalinante = 2 O2 O2 + 2 3 Hydroxyanthranilate C7H7NO3
